MNXR204104: reaction in the MetaNetX namespace

Reaction: PMF (MNXM01) [side 1] + N-acetyl-D-galactosamine (MNXM1105933) [side 1] = PMF (MNXM01) [side 2] + N-acetyl-D-galactosamine (MNXM1105933) [side 2]
Mass and charge balanced. Transport between compartments.
Compounds:
- PMF (MNXM01; mnx:PMF), H, charge 1, SMILES [H+]
- N-acetyl-D-galactosamine (MNXM1105933; chebi:28037), C8H15NO6, charge 0, SMILES CC(=O)N[C@H]1C(O)O[C@H](CO)[C@H](O)[C@@H]1O

The same reaction in each source database:
- VMH ACGALt2r: h [extracellular] + N-acetyl-D-galactosamine [extracellular] => h [cytosol] + N-acetyl-D-galactosamine [cytosol]
- VMH ACGALt2rpp: h [periplasm] + N-acetyl-D-galactosamine [periplasm] => h [cytosol] + N-acetyl-D-galactosamine [cytosol]
